epsilon-(gamma-L-Glutamyl)-L-lysine
KEGG compound C21730

Properties
  Formula: C11H21N3O5
  Exact mass: 275.1481
  Mol weight: 275.30

Reactions
  epsilon-(gamma-L-Glutamyl)-L-lysine <=> L-Lysine + 5-Oxoproline (R11862, EC 4.3.2.8)

Cross-references
  CAS: 17105-15-6
  PubChem: 350078307
